Pathway: heme O biosynthesis
Organism: Geotalea uraniireducens (strain Rf4) (Geobacter uraniireducens)

Class: Porphyrin-containing compound metabolism

Sub-pathway: heme O from protoheme
Step 1 of 1: Protoheme IX farnesyltransferase, gene ctaB (Gura_0404), UniProt A5GCT1, EC 2.5.1.141
  heme b + (2E,6E)-farnesyl diphosphate + H2O = Fe(II)-heme o + diphosphate [RHEA:28070]
  Location: Cell inner membrane; Multi-pass membrane protein
  Evidence for the pathway: by sequence model
